MNXR174236: poly[(R)-3-hydroxybutanoate] hydrolase

Reaction: (R)-3-hydroxybutanoate = H2O
Not balanced or not checked.
Compounds:
- (R)-3-hydroxybutanoate (MNXM1104965; chebi:10983), C4H7O3, charge -1, SMILES C[C@@H](O)CC(=O)[O-]
- H2O (WATER; mnx:WATER), H2O, charge 0, SMILES [H]O[H]
EC numbers: 3.1.1.75 (poly(3-hydroxybutyrate) depolymerase)

The same reaction in each source database:
- ModelSEED rxn17781 (poly[(R)-3-hydroxybutanoate] hydrolase; 3.1.1.75-RXN.c; PHB depolymerase; poly(3-hydroxybutyrate) depolymerase; poly(3HB) depolymerase; poly(HA) depolymerase; poly(HASCL) depolymerase; poly[(R)-3-hydroxybutyrate] hydrolase; poly[(R)-hydroxyalkanoic acid] depolymerase): H2O = (R)-3-Hydroxybutanoate
